Organism: Bos taurus
Type: enzyme
EC: 3.6.5.-
General function: Involved in acyl binding
Specific function: Functions as signal transducer for the rod photoreceptor RHO (PubMed:21285355, PubMed:23303210, PubMed:28655769, PubMed:8259210). Required for normal RHO-mediated light perception by the retina (By similarity). Guanine nucleotide-binding proteins (G proteins) function as transducers downstream of G protein-coupled receptors (GPCRs), such as the photoreceptor RHO. The alpha chain contains the guanine nucleotide binding site and alternates between an active, GTP-bound state and an inactive, GDP-bound state (PubMed:21285355, PubMed:28655769, PubMed:8259210, PubMed:8208289, PubMed:7969474). Activated RHO promotes GDP release and GTP binding (PubMed:21285355, PubMed:28655769). Signaling is mediated via downstream effector proteins, such as cGMP-phosphodiesterase (PubMed:21285355).

## Associated metabolites
Guanine

Protein: Guanine nucleotide-binding protein G(t) subunit alpha-1 (gene GNAT1, UniProt P04695, BMDBP02183)